Organism: Candida glabrata (strain ATCC 2001 / BCRC 20586 / JCM 3761 / NBRC 0622 / NRRL Y-65 / CBS 138) (Yeast) (Nakaseomyces glabratus)

Sub-pathway: D-ribose 5-phosphate from D-ribulose 5-phosphate (non-oxidative stage)
Step 1 of 1: Ribose-5-phosphate isomerase, gene RKI1 (CAGL0L03740g), UniProt Q6FLF8, EC 5.3.1.6
  aldehydo-D-ribose 5-phosphate = D-ribulose 5-phosphate [RHEA:14657]
  Location: Cytoplasm

Sub-pathway: D-xylulose 5-phosphate from D-ribulose 5-phosphate (non-oxidative stage)
Step 1 of 1: Ribulose-phosphate 3-epimerase, gene RPE1 (CAGL0L05478g), UniProt Q6FL81, EC 5.1.3.1
  D-ribulose 5-phosphate = D-xylulose 5-phosphate [RHEA:13677]
  Cofactors: Co(2+), Fe(2+), Mn(2+), Zn(2+)
  Function: Catalyzes the reversible epimerization of D-ribulose 5-phosphate to D-xylulose 5-phosphate.

Pathway: pentose phosphate pathway (carbohydrate degradation) in Candida glabrata (strain ATCC 2001 / BCRC 20586 / JCM 3761 / NBRC 0622 / NRRL Y-65 / CBS 138) (Yeast) (Nakaseomyces glabratus).
